Left side:
- verapyrone B aglycone: CHEBI:232030; formula C28H44O4, charge 0; SMILES CCCCCCC(C)C/C(C)=C\C(C)/C=C(C)/C=C/C(O)C(C)(C)c1cc(O)cc(=O)o1
- UDP-alpha-D-galactose [UDP-α-D-galactose(2−)]: CHEBI:66914; formula C15H22N2O17P2, charge -2; SMILES O=c1ccn([C@@H]2O[C@H](COP(=O)([O-])OP(=O)([O-])O[C@H]3O[C@H](CO)[C@H](O)[C@H](O)[C@H]3O)[C@@H](O)[C@H]2O)c(=O)[nH]1
Right side:
- verapyrone B [verapyrone B(1−)]: CHEBI:232031; formula C34H53O9, charge -1; SMILES CCCCCCC(C)C/C(C)=C\C(C)/C=C(C)/C=C/C(O)C(C)(C)c1cc([O-])c([C@@H]2O[C@H](CO)[C@H](O)[C@H](O)[C@H]2O)c(=O)o1
- UDP [UDP(3−)]: CHEBI:58223; formula C9H11N2O12P2, charge -3; SMILES O=c1ccn([C@@H]2O[C@H](COP(=O)([O-])OP(=O)([O-])[O-])[C@@H](O)[C@H]2O)c(=O)[nH]1
- 2 x H(+) [hydron]: CHEBI:15378; formula H, charge 1; SMILES [H+]
Reaction SMILES (left to right): CCCCCCC(C)C/C(C)=C\C(C)/C=C(C)/C=C/C(O)C(C)(C)C1=CC(O)=CC(=O)O1.O=C1C=CN([C@@H]2O[C@H](COP(=O)([O-])OP(=O)([O-])O[C@H]3O[C@H](CO)[C@H](O)[C@H](O)[C@H]3O)[C@@H](O)[C@H]2O)C(=O)N1>>CCCCCCC(C)C/C(C)=C\C(C)/C=C(C)/C=C/C(O)C(C)(C)C1=CC([O-])=C([C@@H]2O[C@H](CO)[C@H](O)[C@H](O)[C@H]2O)C(=O)O1.O=C1C=CN([C@@H]2O[C@H](COP(=O)([O-])OP(=O)([O-])[O-])[C@@H](O)[C@H]2O)C(=O)N1.[H+].[H+]
Status: approved, chemically balanced.

Enzymes curated in Swiss-Prot (1 proteins, 1 organisms):
- Verticillium dahliae (strain VdLs.17 / ATCC MYA-4575 / FGSC 10137) (Verticillium wilt): VDAG_01834, UDP-glycosyltransferase (G2WW48; physiological direction left-to-right; experimental; PMID:38545685)

Literature: PMID:38545685

These participants make up RHEA:82199: verapyrone B aglycone + UDP-alpha-D-galactose = verapyrone B + UDP + 2 H(+)
